Pathway figure: Metabolic reprogramming of prostate cancer
Paper: Metabolic Reprogramming in Urological Tumors: New Perspectives from Tumor Metabolic Phenotypes to Therapeutic Targets. Zhuohang Li, et al. Int J Biol Sci. 2025;21(15). PMC12631189, F3
Possible Homo sapiens genes, matched automatically to the figure's text: CTNNB1, PCK1, FASN, SCAP, LDLR, FABP5, PTEN

Caption: Metabolic reprogramming of prostate cancer. Androgens produced through the hypothalamic pituitary gonadal axis act on AR. AR can directly regulate ACSM1/3 and promote the entry of fatty acids into mitochondria for β-oxidation. Silencing ACSM1/3 can lead to ferroptosis of prostate cancer cells. AR signals can regulate SREBP expression and promote lipid deposition. After ADT therapy, the Wnt/β - catenin pathway is reflexively upregulated, leading to continued tumor progression
